Category: Musculoskeletal Pain
Organism: Homo sapiens
Source: DisGeNet, disease

Members (3):
1. COMT, ESR1, GCH1